probetaenone I + 3 NADPH + 3 O2 + 3 H(+) = betaenone B + 3 NADP(+) + 3 H2O
Rhea reaction RHEA:62720

Participants:
- probetaenone I: CHEBI:145062; formula C21H36O2, charge 0; SMILES CC[C@@H](C)[C@H]1C(C)=C[C@H]2C[C@@H](C)C[C@@H](C)[C@@H]2[C@@]1(C)C(=O)CCO
- 3 x NADPH [NADPH(4−)]: CHEBI:57783; formula C21H26N7O17P3, charge -4; SMILES NC(=O)C1=CN([C@@H]2O[C@H](COP(=O)([O-])OP(=O)([O-])OC[C@H]3O[C@@H](n4cnc5c(N)ncnc54)[C@H](OP(=O)([O-])[O-])[C@@H]3O)[C@@H](O)[C@H]2O)C=CC1
- 3 x O2 [dioxygen]: CHEBI:15379; formula O2, charge 0; SMILES O=O
- 3 x H(+) [hydron]: CHEBI:15378; formula H, charge 1; SMILES [H+]
- betaenone B: CHEBI:145054; formula C21H36O5, charge 0; SMILES CC[C@@H](C)[C@@H]1[C@](C)(C(=O)CCO)[C@H]2[C@H](C)C[C@@](C)(O)C[C@@H]2C(=O)[C@@]1(C)O
- 3 x NADP(+) [NADP(3−)]: CHEBI:58349; formula C21H25N7O17P3, charge -3; SMILES NC(=O)c1ccc[n+]([C@@H]2O[C@H](COP(=O)([O-])OP(=O)([O-])OC[C@H]3O[C@@H](n4cnc5c(N)ncnc54)[C@H](OP(=O)([O-])[O-])[C@@H]3O)[C@@H](O)[C@H]2O)c1
- 3 x H2O [water]: CHEBI:15377; formula H2O, charge 0; SMILES O
Reaction SMILES (left to right): [H][C@]12[C@H](C)C[C@H](C)C[C@]1([H])C=C(C)[C@H]([C@H](C)CC)[C@]2(C)C(=O)CCO.NC(=O)C1=CN([C@@H]2O[C@H](COP(=O)([O-])OP(=O)([O-])OC[C@H]3O[C@@H](N4C=NC5=C4N=CN=C5N)[C@H](OP(=O)([O-])[O-])[C@@H]3O)[C@@H](O)[C@H]2O)C=CC1.NC(=O)C1=CN([C@@H]2O[C@H](COP(=O)([O-])OP(=O)([O-])OC[C@H]3O[C@@H](N4C=NC5=C4N=CN=C5N)[C@H](OP(=O)([O-])[O-])[C@@H]3O)[C@@H](O)[C@H]2O)C=CC1.NC(=O)C1=CN([C@@H]2O[C@H](COP(=O)([O-])OP(=O)([O-])OC[C@H]3O[C@@H](N4C=NC5=C4N=CN=C5N)[C@H](OP(=O)([O-])[O-])[C@@H]3O)[C@@H](O)[C@H]2O)C=CC1.O=O.O=O.O=O.[H+].[H+].[H+]>>[H][C@]12[C@H](C)C[C@@](C)(O)C[C@]1([H])C(=O)[C@@](C)(O)[C@H]([C@H](C)CC)[C@]2(C)C(=O)CCO.NC(=O)C1=CC=C[N+]([C@@H]2O[C@H](COP(=O)([O-])OP(=O)([O-])OC[C@H]3O[C@@H](N4C=NC5=C4N=CN=C5N)[C@H](OP(=O)([O-])[O-])[C@@H]3O)[C@@H](O)[C@H]2O)=C1.NC(=O)C1=CC=C[N+]([C@@H]2O[C@H](COP(=O)([O-])OP(=O)([O-])OC[C@H]3O[C@@H](N4C=NC5=C4N=CN=C5N)[C@H](OP(=O)([O-])[O-])[C@@H]3O)[C@@H](O)[C@H]2O)=C1.NC(=O)C1=CC=C[N+]([C@@H]2O[C@H](COP(=O)([O-])OP(=O)([O-])OC[C@H]3O[C@@H](N4C=NC5=C4N=CN=C5N)[C@H](OP(=O)([O-])[O-])[C@@H]3O)[C@@H](O)[C@H]2O)=C1.[H]O[H].[H]O[H].[H]O[H]
Status: approved, chemically balanced.

Enzymes curated in Swiss-Prot (1 proteins, 1 organisms):
- Parastagonospora nodorum (strain SN15 / ATCC MYA-4574 / FGSC 10173) (Glume blotch fungus) (Phaeosphaeria nodorum): sthF, Cytochrome P450 monooxygenase sthF (Q0UK49; physiological direction left-to-right; experimental; PMID:31553484)

Literature: PMID:31553484, PMID:25530455
